Relations of Homo sapiens HSD3B1 in Recon X, through Pathway Commons
Pathway Commons derived these pairs by rule from the database's reactions. Any PMIDs belong to those reactions, and may not test the pair.

HSD3B1 catalyses a step that follows the step catalysed by BAAT [PMID 1401999, 10599696, 11067870, 11454857, 12679481]; CYP7A1 [PMID 1401999, 10599696, 11067870, 11454857]; SRD5A1 [PMID 2339109, 10487690, 11134149]; SRD5A2 [PMID 2339109, 10487690, 11134149]; STS [PMID 1606923, 2770297, 10049998, 10487690, 11134149, 11886493 and 4 more].
HSD3B1 catalyses a step that precedes the step catalysed by AKR1C1 [PMID 8486699, 16023337]; BAAT [PMID 1401999, 10599696, 11067870, 11454857, 12679481]; CYP8B1 [PMID 1401999, 10599696, 11067870, 11454857]; STS [PMID 10487690, 11134149, 11886493]; UGT2B28 [PMID 10487690, 11134149, 11300766].
HSD3B1 controls consumption of 17alpha-hydroxypregnenolone [PMID 1944309, 2243100, 2770297, 12205101, 12832414]; 17beta-hydroxy-5alpha-androstan-3-one [PMID 10487690, 11134149]; 20-hydroxycholesterol [PMID 1401999, 10599696, 11067870, 11454857]; 7alpha-hydroxycholest-4-en-3-one [PMID 1401999, 10599696, 11067870, 11454857]; androst-5-ene-3beta,17beta-diol [PMID 10487690, 11134149, 16054388]; pregnenolone [PMID 1944309, 2243100, 2770297, 12832414, 16023337, 16054388].
HSD3B1 controls production of 17alpha-hydroxyprogesterone [PMID 2243100, 12205101]; 17beta-hydroxy-5alpha-androstan-3-one [PMID 10487690, 11134149]; 20-hydroxycholesterol [PMID 1401999, 10599696, 11067870, 11454857]; 7alpha-hydroxycholest-4-en-3-one [PMID 1401999, 10599696, 11067870, 11454857]; androst-5-ene-3beta,17beta-diol [PMID 10487690, 11134149]; progesterone [PMID 1944309, 2243100, 2770297, 12832414, 16023337, 16054388].